Identification of missing genes necessary for FK228 biosynthesis in Chromobacterium violaceum no
Reconstitution of the FK228 Biosynthetic Pathway Reveals Cross Talk between Modular Polyketide Synthases and Fatty Acid Synthase  . Shane R. Wesener, et al. Appl Environ Microbiol. 2011 Feb;77(4):1501-1507. PMC3067244, F1

Identification of missing genes necessary for FK228 biosynthesis in Chromobacterium violaceum no. 968. (A) Local genetic map of two candidate PPTase-encoding genes, with the sfp gene product postulated to participate in phosphopantetheinylation of carrier proteins of the FK228 biosynthetic pathway. (B) Local genetic map of three candidate AT-encoding genes, with the fabD1 and fabD2 gene products postulated to provide AT activities to complement the AT-less PKS modules on DepBC proteins for FK228 biosynthesis. (C) Scheme of two AT-less PKS modules on DepBC proteins that require a PPTase for carrier protein phosphopantetheinylation and a trans AT for polyketide chain elongation in FK228 biosynthesis. An inactive DH domain is shown in light gray and labeled as DHi. KS, AT, ACP, DH, KR, and PPTase are standard abbreviations of domain/enzyme names that have been described in the text.
